Candidate Homo sapiens genes, from OCR of the figure and alias matching: ATF6, XBP1, EIF2A, ATF4

Caption: ER stress is sensed by three ER transmembrane proteins, ATF6α, IRE1α, and PERK, which are crucial for mediating the adaptive and apoptotic signaling of the UPR. ATF6α translocates to the Golgi upon sensing ER stress, where it is cleaved and subsequently trafficked to the nucleus where it upregulates chaperones and proteins involved in ERAD. IRE1α oligomerizes and autophosphorylates in response to ER stress, and acts through several mechanisms. The endonuclease domain is involved in RIDD, as well as transcription through activating the transcription factor XBP1. IRE1α also promotes apoptosis through activation of ASK and subsequent phosphorylation of JNK. PERK oligomerizes upon sensing ER stress, and autophosphorylates. The canonical target of PERK kinase activity is eIF2α, which acts through ATF4 to promote expression of chaperones, and proteins involved in ERAD, amino acid metabolism, the oxidative stress response, and UPR-mediated apoptosis. eIF2α also serves to attenuate nonessential mRNA translation. CHOP, a stress-induced transcription factor, is upregulated downstream of ATF4 and mediates ER stress-induced apoptosis. Gad34, another transcriptional target of this pathway, dephosphorylates eIF2α, thus resuming translation which can lead to apoptosis by increasing oxidative protein folding. ASK, apoptosis-signal-regulating kinase; CHOP, CCAAT-enhancer-binding protein homologous protein; ER, endoplasmic reticulum; ERAD, endoplasmic reticulum-associated degradation; JNK, c-Jun N-terminal kinase; PERK, protein kinase RNA-like endoplasmic reticulum kinase; RIDD, regulated IRE1-dependent decay; UPR, unfolded protein response.
Paper: Endoplasmic Reticulum Stress in Metabolic Liver Diseases and Hepatic Fibrosis. Jessica L. Maiers, et al. Semin Liver Dis. 2019 May;39(2):235-248. PMC6530577, Fig. 1
Pathway figure: Endoplasmic Reticulum Stress in Metabolic Liver Diseases and Hepatic Fibrosis
